Glycolate biosynthesis in Pseudomonas fluorescens (strain ATCC BAA-477 / NRRL B-23932 / Pf-5)

Class: Organic acid metabolism

Sub-pathway: glycolate from 2-phosphoglycolate
Step 1 of 1: Phosphoglycolate phosphatase, gene PFL_5630, UniProt Q4K4Z4, EC 3.1.3.18
  2-phosphoglycolate + H2O = glycolate + phosphate [RHEA:14369]
  Cofactors: Mg(2+)
  Function: Specifically catalyzes the dephosphorylation of 2-phosphoglycolate. Is involved in the dissimilation of the intracellular 2-phosphoglycolate formed during the DNA repair of 3'-phosphoglycolate ends, a major class of DNA lesions induced by oxidative stress.
  Evidence for the pathway: by sequence model
